Candidate Homo sapiens genes, from OCR of the figure and alias matching: GLO1, GAPDH, MAL, MROS

Caption: The role of methylglyoxal and methylglyoxal pathway in cell response to oxidative stress. The possible role of MGO and MGO pathway in cell response to OxS are schematically represented. OxS is shown to cause the elevation of MGO level as a result of OxS-induced S-glutathionylation and inhibition of GAPDH. In the presence of non-limiting amounts of cGSH, MGO can feed the MGO pathway, leading to increased SLG and D-LAC formation which can both facilitate the res-toration of the normal redox state. The possible role of MGO as a signaling molecule, through protein modification and gene expression modulation, is also represented. SLG can feed the mGSH pool via mGLO2 reaction, thus contributing to mitochondrial reactive oxygen species (mROS) scavenging. D-LAC oxidation, catalyzed by the mitochondrial flavoprotein D-lactate de-hydrogenase (D-LDH), can sustain mitochondrial ATP production, bypassing the ROS-producing complex I (CI) of the respiratory chain. D-LAC can also cause the efflux of malate (MAL) from mitochondria, thus contributing to NADPH synthesis and ROS detoxification in the cytosol. The role of OxS-induced S-glutathionylation, to which GLO2 and SLG can contribute, in the inhibition of certain cytosolic and mitochondrial enzymes, and protection of protein cysteine residues (CYS) from irreversible deactivation, is also highlighted. The white-filled arrows indicate the enhance-ment/decrease of metabolite levels caused by, or in response to OxS. Grey writings and arrows in-dicate decreased metabolite levels/reactions due to OxS-activated S-glutathionylations. Abbrevia-tions not included in the text: Ac-CoA, acetyl CoA; 1,3BPG, 1,3-bisphosphoglycerate; CIII, coen-zyme Q—cytochrome c reductase (complex III); CIV, cytochrome c oxidase (complex IV); CV, ATP synthase (complex V); Q, coenzyme Q; c, cytochrome c; CYS, cysteine residues; G6P, glucose-6-phosphate; ME, malic enzyme; OAA, oxaloacetate; PYR, pyruvate; RIB-5-P, ribose-5-phosphate.
Paper: Interplay among Oxidative Stress, Methylglyoxal Pathway and S-Glutathionylation. Lidia de Bari, et al. Antioxidants (Basel). 2021 Jan;10(1):19. PMC7824032, F1
Pathway figure: Methylglyoxal and methylglyoxal pathway in cell response to oxidative stress
